2-oxobutanoate:oxygen 2-oxidoreductase (phosphorylating)
KEGG reaction R00993

Equation:
2-Oxobutanoate + Orthophosphate + Oxygen <=> Propanoyl phosphate + CO2 + Hydrogen peroxide

Compounds:
* Oxygen (C00007, O2)
* Orthophosphate (C00009, H3PO4)
* CO2 (C00011, CO2)
* Hydrogen peroxide (C00027, H2O2)
* 2-Oxobutanoate (C00109, C4H6O3)
* Propanoyl phosphate (C02876, C3H7O5P)

Substrate-product pairs:
* 2-Oxobutanoate / Propanoyl phosphate (RC02818)

Pathways:
* Propanoate metabolism (map00640)
* C5-Branched dibasic acid metabolism (map00660)
* Metabolic pathways (map01100)

Enzymes:
* (EC 1.2.3.-)
